A compound

## Properties
  Formula: C22H28N. Br
  Exact mass: 385.1405
  Mol weight: 386.3684

## Classification
  Animal drugs in Japan > 91  Agents affecting nervous system > 917  Autonomic agents (Autonomics) > 9179  Other autonomic agents

This compound is Prifinium bromide.
KEGG compound C12814

## Comment
  Same as: D01377

## Cross-references
  CAS: 4630-95-9
  PubChem: 583203
  ChEBI: 32052
